Tetrahydrofolate interconversion in Staphylococcus aureus (strain N315)

Class: One-carbon metabolism

Member: Formate--tetrahydrofolate ligase, gene fhs (SA1553), UniProt Q7A535, EC 6.3.4.3
  (6S)-5,6,7,8-tetrahydrofolate + formate + ATP = (6R)-10-formyltetrahydrofolate + ADP + phosphate [RHEA:20221]
  Evidence for the pathway: by sequence model
Member: Bifunctional protein FolD, gene folD (SA0915), UniProt Q7A697, EC 1.5.1.5, 3.5.4.9
  (6R)-5,10-methylene-5,6,7,8-tetrahydrofolate + NADP(+) = (6R)-5,10-methenyltetrahydrofolate + NADPH [RHEA:22812]
  (6R)-5,10-methenyltetrahydrofolate + H2O = (6R)-10-formyltetrahydrofolate + H(+) [RHEA:23700]
  Evidence for the pathway: by sequence model
Member: Serine hydroxymethyltransferase, gene glyA (SA1915), UniProt P99091, EC 2.1.2.1
  (6R)-5,10-methylene-5,6,7,8-tetrahydrofolate + glycine + H2O = (6S)-5,6,7,8-tetrahydrofolate + L-serine [RHEA:15481]
  Cofactors: pyridoxal 5'-phosphate
  Location: Cytoplasm
  Function: Catalyzes the reversible interconversion of serine and glycine with tetrahydrofolate (THF) serving as the one-carbon carrier. This reaction serves as the major source of one-carbon groups required for the biosynthesis of purines, thymidylate, methionine, and other important biomolecules. Also exhibits THF-independent aldolase activity toward beta-hydroxyamino acids, producing glycine and aldehydes, via a retro-aldol mechanism.
  Evidence for the pathway: by sequence model
